OptFlux repository model AraGEM: Cyanoamino acid metabolism
Organism: Arabidopsis thaliana
11 reactions and 21 genes.

reaction | equation | compartment | EC | gene rule | PMID
R00945_m: glycine hydroxymethyltransferase, putative / serine hydroxymethyltransferase, putative / serine/threonine aldolase, putative | 5,10-Methylenetetrahydrofolate + Glycine_m + H2O_m <-> Tetrahydrofolate + L-Serine_m | mitochondrion | 2.1.2.1 | SHM6 or SHM7 or EDA36 or SHM4 or SHM3 or SHM1 | -
R03970_c: gamma-glutamyltranspeptidase family protein | 3-Cyano-L-alanine + L-Glutamate_c -> gamma-Glutamyl-beta-cyanoalanine + H2O_c | cytosol | 2.3.2.2 | GGT1 | -
R00485_c: asparaginase | L-Asparagine + H2O_c -> L-Aspartate_c + NH3_c | cytosol | 3.5.1.38 | - | -
R00540_c: nitrilase 2 (NIT2) | Nitrile + 2 H2O_c -> Carboxylate + NH3_c | cytosol | 3.5.5.2, 3.5.5.5, 3.5.5.7 | - | -
R00945_c: glycine hydroxymethyltransferase, putative / serine hydroxymethyltransferase, putative / serine/threonine aldolase, putative | 5,10-Methylenetetrahydrofolate + Glycine_c + H2O_c <-> Tetrahydrofolate + L-Serine_c | cytosol | 2.1.2.1 | SHM6 or SHM7 or EDA36 or SHM4 or SHM3 or SHM1 | - Closed in the default model.
R01887_c: nitrilase 2 (NIT2) | gamma-Amino-gamma-cyanobutanoate + 2 H2O_c -> Glutamate + NH3_c | cytosol | 3.5.5.1 | NIT2 or NIT3 or NIT4 | -
R03971_c: gamma-glutamyltranspeptidase family protein | 3-Cyano-L-alanine + Glutamate -> gamma-Glutamyl-beta-aminopropiononitrile + H2O_c + CO2_c | cytosol | 2.3.2.2 | GGT1 | -
R03542_c: nitrilase 2 (NIT2) | alpha-Aminopropiononitrile + 2 H2O_c -> Alanine + NH3_c | cytosol | 3.5.5.1 | NIT2 or NIT3 or NIT4 | -
R04949_c: glycosyl hydrolase family 3 protein | Cyanoglycoside + H2O_c -> Cyanohydrin + Glucose | cytosol | 3.2.1.21 | BXL2 or BGLU40 or BGLU15 or BGLU17 or BGLU44 or AT3G47000 or AT3G47050 or BGLU12 or BGLU13 | -
R01409_c: (R)-mandelonitrile lyase, putative / (R)-oxynitrilase, putative | Cyanohydrin -> Cyanide + Aldehyde | cytosol | 4.1.2.10, 4.1.2.11 | AT1G73050 or SCPL27 | -
R02811_c: (R)-mandelonitrile lyase, putative / (R)-oxynitrilase, putative | Cyanohydrin -> Ketone + Cyanide | cytosol | 4.1.2.10, 4.1.2.11 | AT1G73050 or SCPL27 | -

Genes: SHM6, SHM7, EDA36, SHM4, SHM3, SHM1, AT1G73050, SCPL27, NIT2, NIT3, NIT4, GGT1, BXL2, BGLU40, BGLU15, BGLU17, BGLU44, AT3G47000, AT3G47050, BGLU12, BGLU13